Possible Homo sapiens genes, matched automatically to the figure's text: COA6, SCO2, SCO1

Caption: A proposed role of Coa6 in the mitochondrial copper delivery pathway to Cox2. Coa6 associates with Cox2, Cox12 and Sco proteins to form a copper delivery complex for CuA center biogenesis. Previously, it has been shown that Cox17 transfers copper to Sco proteins, but the mechanism by which Cox17 receives copper from a ligand bound (-L) copper pool is not known. Although Cmc1, Cox19 and Cox23 are implicated in the copper delivery pathway, we did not detect Coa6 interaction with any of these proteins. OMM, outer mitochondrial membrane; IMM, inner mitochondrial membrane; IMS, intermembrane space.
Paper: Mitochondrial disease genes COA6, COX6B and SCO2 have overlapping roles in COX2 biogenesis. Alok Ghosh, et al. Hum Mol Genet. 2016 Feb 15;25(4):660-671. PMC4743686, F8
Pathway figure: A proposed role of Coa6 in the mitochondrial copper delivery pathway to Cox2
